YGR027W-B (SGD:S000007406)
Organism: Saccharomyces cerevisiae S288C
Type: Gene Ontology causal activity model

Annotated activities:
- YGR027W-B has DNA-directed DNA polymerase activity [sequence similarity: PMID 9582191]
- YGR027W-B has RNA binding [sequence similarity: PMID 9582191]
- YGR027W-B has RNA nuclease activity [sequence similarity: PMID 9582191]
- YGR027W-B has RNA-directed DNA polymerase activity [sequence similarity: PMID 9582191]
- YGR027W-B acts in retrotransposition [sequence similarity: PMID 9582191]
- YGR027W-B has peptidase activity [sequence similarity: PMID 9582191]
- YGR027W-B has zinc ion binding [automatically integrated combinatorial: PMID 30358795]
Other statements:
- YGR027W-B (located in nucleus) [direct assay: PMID 9448009]
- YGR027W-B (located in retrotransposon nucleocapsid) [sequence similarity: PMID 9582191]